Candidate Homo sapiens genes, from OCR of the figure and alias matching: MAPK14, MAPK3, MAPK8, MAPK11, MAPK13, MAPK12, MAPK1, MAPK9, MAPK10, TREH, MAP2K3

Caption: The MAPK signaling pathway identified in the comparison of Z2CK vs. Z2T. Red and green denote the up- and downregulated DEGs, respectively. RAN1, responsive to antagonist1; RTE1, reversion to ethylene sensitivity1; ETR, ethylene response; ERS, ethylene response sensor; CRT1, constitutive triple response1; MKK, MAP kinase kinase; MPK, mitogen-activated protein kinase; EIN, ethylene-insensitive; EIL, EIN3-like; EBF1/2, EIN3 binding F-box1/2; ERF1, ethylene response factor1; PDF1.2, plant defensin1.2; ChiB, basic chitinase; MYC2, jasmonate-insensitive1; VSP, vegetative storage protein; XRN4, exoribonuclease4.
Paper: Comparative Transcriptome Analysis Provides New Insights into the Molecular Regulatory Mechanism of Adventitious Root Formation in Ramie (Boehmeria nivea L.). Kunmei Chen, et al. Plants (Basel). 2021 Jan;10(1):160. PMC7830346, F8
Pathway figure: MAPK signaling pathway identified in the comparison of Z2CK vs
